Text mining of the figure suggests these Homo sapiens genes: TSC2, TSC1, MTOR, CDK6, CDK4

Caption: Cell-cycle entry regulated by a network of protein regulators. The entry of a quiescent cell into the G1 phase of the cell cycle requires signals from extracellular growth factors, which elicit a cascade of signaling events, mainly the PI3K/Akt/mTOR pathway, and ultimately result in the regulation of the core cell-cycle machinery, the cyclin D–Cdk4/6 complex. CDK inhibitors, such as Ink4 proteins and p21, counteract the cyclin–cdk activity.
Paper: The mitochondrial metabolic checkpoint and aging of hematopoietic stem cells. Mary Mohrin, et al. Curr Opin Hematol. ;23(4):318-324. PMC4891268, FIGURE 2
Pathway figure: Cell-cycle entry regulated by a network of protein regulators
